# Glycoprotein hormone receptor complex, GPA2-GPB5 variant
Organism: Caenorhabditis elegans
Complex Portal accession: CPX-26682
Also called: alpha2-beta5 GPCR complex
Assembly: Heterodimer

Leucine-rich-repeat-containing G-protein-coupled receptor. Required for normal body size and acts through activation of the glycoprotein hormone receptor ortholog FSHR-1 (G5EG04).

Properties: Alpha-beta heterodimer of cystine-knot protein chains. Each chain is folded into three beta-hairpin-like loops, which are cross-linked by the disulfide bridges of a central cystine-knot.

Gene Ontology: G protein-coupled receptor signaling pathway (GO:0007186); G protein-coupled receptor complex (GO:0097648)

Components:
1. UniProt A0T3A2, 1 copy
2. gplb-1 (UniProt A7DT38), 1 copy

PDB structures: 8ENB, 8ENF, 8END
Evidence: physical interaction evidence used in manual assertion (ECO:0000353); intact:EBI-67171602
References: PMID 36574673, PMID 37409228